# PLA2G12A
Organism: Homo sapiens
Identifier: Q9BZM1
Protein name: Group XIIA secretory phospholipase A2

Regulation collected from pathway and interaction resources:
1. MYC (Myc proto-oncogene protein) activates PLA2G12A [SPIKE; PMID 17093053]
2. Signalling regulators without a cited paper, each activates PLA2G12A: MAPK1, MAPK3, PLCG1, PLCG2 [Wang]

Intercellular roles and location: ecm, intracellular, receptor, secreted, secreted enzyme